melamine
Mus musculus, Comparative Toxicogenomics Database, MeSH C011907

Melamine results in decreased activity of protein:
- Ldha, Sod1, Sord (PMID 29254411)

Melamine results in increased expression of mRNA:
- Mapk14, Mapk3, Mapk9 (PMID 34842327)

Melamine results in decreased expression of protein:
- Bax, Casp3 (PMID 29254411)

Melamine results in increased expression of protein:
- Bcl2 (PMID 29254411)

Effects on cell and tissue processes:
- melamine results in increased apoptotic process, in Testis (PMID 29254411)
- melamine results in increased lipid catabolic process, in Testis (PMID 29254411)
- melamine results in increased testosterone biosynthetic process, in Testis (PMID 29254411)
